Organism: Staphylococcus saprophyticus subsp. saprophyticus (strain ATCC 15305 / DSM 20229 / NCIMB 8711 / NCTC 7292 / S-41)

Sub-pathway: L-glutamate 5-semialdehyde from L-ornithine
Step 1 of 1: Ornithine aminotransferase 1, gene rocD1 (SSP0220), UniProt Q4A0N2, EC 2.6.1.13
  a 2-oxocarboxylate + L-ornithine = L-glutamate 5-semialdehyde + an L-alpha-amino acid [RHEA:13877]
  Cofactors: pyridoxal 5'-phosphate
  Location: Cytoplasm
  Function: Catalyzes the interconversion of ornithine to glutamate semialdehyde.
  Evidence for the pathway: by sequence model
Step 1 of 1: Ornithine aminotransferase 2, gene rocD2 (SSP1818), UniProt Q49W96, EC 2.6.1.13
  a 2-oxocarboxylate + L-ornithine = L-glutamate 5-semialdehyde + an L-alpha-amino acid [RHEA:13877]
  Cofactors: pyridoxal 5'-phosphate
  Location: Cytoplasm
  Evidence for the pathway: by sequence model

Sub-pathway: L-proline from L-glutamate 5-semialdehyde
Step 1 of 1: Pyrroline-5-carboxylate reductase, gene proC (SSP1250), UniProt Q49XV0, EC 1.5.1.2
  L-proline + NADP(+) = (S)-1-pyrroline-5-carboxylate + NADPH + 2 H(+) [RHEA:14109]
  L-proline + NAD(+) = (S)-1-pyrroline-5-carboxylate + NADH + 2 H(+) [RHEA:14105]
  Location: Cytoplasm
  Evidence for the pathway: by sequence model

Pathway: L-proline biosynthesis (amino-acid biosynthesis) in Staphylococcus saprophyticus subsp. saprophyticus (strain ATCC 15305 / DSM 20229 / NCIMB 8711 / NCTC 7292 / S-41).
